ACADS
Organism: Homo sapiens
Identifier: P16219
Protein name: Short-chain specific acyl-CoA dehydrogenase, mitochondrial

Regulation collected from pathway and interaction resources:
1. hsa-miR-125b targets the mRNA of ACADS [miRTarBase; PMID 31912457]

Intercellular roles and location: intracellular